ADRA1B
Type: protein
Organism: Homo sapiens
Identifier: P35368
Protein name: Alpha-1B adrenergic receptor

Targets:
1. ADRA1B up-regulates the activity of GNA11 by binding. PMID 1334487
2. ADRA1B up-regulates the activity of GNA14 by binding. PMID 31160049
3. ADRA1B up-regulates the activity of GNA15 by binding. PMID 37742189
4. ADRA1B up-regulates the activity of GNAL by binding. PMID 31160049
5. ADRA1B up-regulates the activity of GNAQ by binding. PMID 31160049, PMID 37742189
6. ADRA1B up-regulates the activity of GNAS by binding. PMID 31160049